Reactions of EC class 2.8.4 outside named pathways (BKMS-react)

- tRNA-2-methylthio-N6-dimethylallyladenosine synthase (EC 2.8.4.3): tRNA containing 6-isopentenyladenosine + Sulfur donor + 2 S-Adenosyl-L-methionine <=> 2-Methylthio-N6-dimethylallyladenine in tRNA + S-Adenosyl-L-homocysteine + L-Methionine + 5'-Deoxyadenosine
   note: natural substrates, generic, nucleotide
   ids: 
- tRNA-2-methylthio-N6-dimethylallyladenosine synthase (EC 2.8.4.3): tRNA containing 6-isopentenyladenosine + Sulfur donor + S-Adenosyl-L-methionine <=> 2-Thio-N6-dimethylallyladenine in tRNA + L-Methionine + 5'-Deoxyadenosine
   note: natural substrates, generic, nucleotide
   ids: 
- tRNA-2-methylthio-N6-dimethylallyladenosine synthase (EC 2.8.4.3): 2-Thio-N6-dimethylallyladenine in tRNA + S-Adenosyl-L-methionine <=> 2-Methylthio-N6-dimethylallyladenine in tRNA + S-Adenosyl-L-homocysteine
   note: natural substrates, nucleotide
   ids: 
- tRNA (N6-L-threonylcarbamoyladenosine37-C2)-methylthiotransferase (EC 2.8.4.5): N6-L-Threonylcarbamoyladenine in tRNA + Sulfur donor + 2 S-Adenosyl-L-methionine <=> 2-Methylthio-N6-L-threonylcarbamoyladenine in tRNA + S-Adenosyl-L-homocysteine + L-Methionine + 5'-Deoxyadenosine
   note: natural substrates, generic, nucleotide
   ids: 
- tRNA (N6-L-threonylcarbamoyladenosine37-C2)-methylthiotransferase (EC 2.8.4.5): N6-L-Threonylcarbamoyladenine in tRNA + Sulfur donor + S-Adenosyl-L-methionine <=> 2-Thio-N6-L-threonylcarbamoyladenine in tRNA + L-Methionine + 5'-Deoxyadenosine
   note: natural substrates, generic, nucleotide
   ids: 
- tRNA (N6-L-threonylcarbamoyladenosine37-C2)-methylthiotransferase (EC 2.8.4.5): 2-Thio-N6-L-threonylcarbamoyladenine in tRNA + S-Adenosyl-L-methionine <=> 2-Methylthio-N6-L-threonylcarbamoyladenine in tRNA + S-Adenosyl-L-homocysteine
   note: natural substrates, nucleotide
   ids: 
- [ribosomal protein S12] (aspartate89-C3)-methylthiotransferase (EC 2.8.4.4): [Ribosomal protein S12]-L-aspartate + Sulfur donor + 2 S-Adenosyl-L-methionine <=> [Ribosomal protein S12]-3-methylthioaspartate + S-Adenosyl-L-homocysteine + L-Methionine + 5'-Deoxyadenosine
   note: natural substrates, generic, protein
   ids: 
- [ribosomal protein S12] (aspartate89-C3)-methylthiotransferase (EC 2.8.4.4): [Ribosomal protein S12]-L-aspartate + Sulfur donor + S-Adenosyl-L-methionine <=> [Ribosomal protein S12]-3-thioaspartate + L-Methionine + 5'-Deoxyadenosine
   note: natural substrates, generic, protein
   ids: 
- [ribosomal protein S12] (aspartate89-C3)-methylthiotransferase (EC 2.8.4.4): [Ribosomal protein S12]-3-thioaspartate + S-Adenosyl-L-methionine <=> [Ribosomal protein S12]-3-methylthioaspartate + S-Adenosyl-L-homocysteine
   note: natural substrates, protein
   ids: 
- tRNA (N6-L-threonylcarbamoyladenosine37-C2)-methylthiotransferase (EC 2.8.4.5): S-adenosyl-L-methionine + N6-L-threonylcarbamoyladenine37 in tRNA + sulfurated [sulfur carrier] + reduced two electron carrier = 2-methylsulfanyl-N6-L-threonylcarbamoyladenine37 in tRNA + S-adenosyl-L-homocysteine + unsulfurated [sulfur carrier] + 5'-deoxyadenosine + L-methionine + oxidized electron carrier + H+
   note: natural substrates, generic, nucleotide
   ids: MetaCyc RXN-14531
- tRNA-2-methylthio-N6-dimethylallyladenosine synthase (EC 2.8.4.3): S-adenosyl-L-methionine + N6-(3-methylbut-2-en-1-yl)-adenosine37 in tRNA + sulfurated [sulfur carrier] + reduced two electron carrier = 2-(methylsulfanyl)-N6-prenyladenosine37 in tRNA + S-adenosyl-L-homocysteine + unsulfurated [sulfur carrier] + 5'-deoxyadenosine + L-methionine + oxidized electron carrier + H+
   note: natural substrates, generic, nucleotide
   ids: MetaCyc RXN0-5063
- [ribosomal protein S12] (aspartate89-C3)-methylthiotransferase (EC 2.8.4.4): S-adenosyl-L-methionine + [ribosomal protein S12] L-aspartate89 + sulfurated [sulfur carrier] + reduced two electron carrier = [ribosomal protein S12]-3-methylsulfanyl-L-aspartate89 + S-adenosyl-L-homocysteine + unsulfurated [sulfur carrier] + L-methionine + 5'-deoxyadenosine + oxidized electron carrier + H+
   note: The reaction can not be balanced unless a reduction of an electron acceptor is added. However, this was not described in the original literature.; natural substrates, generic, protein
   ids: MetaCyc RXN0-6366
- [ribosomal protein S12] (aspartate89-C3)-methylthiotransferase (EC 2.8.4.4): S-adenosyl-L-methionine + L-aspartate89-[ribosomal protein S12] + sulfur-(sulfur carrier) = S-adenosyl-L-homocysteine + L-aspartate89-[ribosomal protein S12]-methanethiol + (sulfur carrier)
   note: natural substrates
   ids: BRENDA BR50979
- tRNA-2-methylthio-N6-dimethylallyladenosine synthase (EC 2.8.4.3): S-adenosyl-L-methionine + 2-sulfanyl-N6-dimethylallyladenine37 in tRNA = S-adenosyl-L-homocysteine + 2-(methylsulfanyl)-N6-dimethylallyladenine37 in tRNA
   note: natural substrates, generic
   ids: BRENDA BR50977
- tRNA (N6-L-threonylcarbamoyladenosine37-C2)-methylthiotransferase (EC 2.8.4.5): S-adenosyl-L-methionine + 2-sulfanyl-N6-L-threonylcarbamoyladenine37 in tRNA = S-adenosyl-L-homocysteine + 2-(methylsulfanyl)-N6-L-threonylcarbamoyladenine37 in tRNA
   note: natural substrates, generic
   ids: BRENDA BR50983
- tRNA (N6-L-threonylcarbamoyladenosine37-C2)-methylthiotransferase (EC 2.8.4.5): N6-L-threonylcarbamoyladenine37 in tRNA + sulfur-(sulfur carrier) + 2 S-adenosyl-L-methionine = 2-methylthio-N6-L-threonylcarbamoyladenine37 in tRNA + S-adenosyl-L-homocysteine + (sulfur carrier) + L-methionine + 5'-deoxyadenosine
   note: natural substrates, nucleotide
   ids: BRENDA BS424922
- tRNA-2-methylthio-N6-dimethylallyladenosine synthase (EC 2.8.4.3): N6-dimethylallyladenine37 in tRNA + sulfur-(sulfur carrier) + 2 S-adenosyl-L-methionine + reduced electron acceptor = 2-(methylsulfanyl)-N6-dimethylallyladenine37 in tRNA + S-adenosyl-L-homocysteine + (sulfur carrier) + L-methionine + 5'-deoxyadenosine + electron acceptor
   note: natural substrates, generic, nucleotide
   ids: BRENDA BR50975
- tRNA (N6-L-threonylcarbamoyladenosine37-C2)-methylthiotransferase (EC 2.8.4.5): N6-L-threonylcarbamoyladenine37 in tRNA + sulfur-(sulfur carrier) + 2 S-adenosyl-L-methionine + reduced electron acceptor = 2-(methylsulfanyl)-N6-L-threonylcarbamoyladenine37 in tRNA + S-adenosyl-L-homocysteine + (sulfur carrier) + L-methionine + 5'-deoxyadenosine + electron acceptor
   note: natural substrates, generic, nucleotide
   ids: BRENDA BR50981
- [ribosomal protein S12] (aspartate89-C3)-methylthiotransferase (EC 2.8.4.4): L-aspartate89-[ribosomal protein S12] + sulfur-(sulfur carrier) + 2 S-adenosyl-L-methionine + reduced acceptor = 3-methylthio-L-aspartate89-[ribosomal protein S12] + S-adenosyl-L-homocysteine + (sulfur carrier) + L-methionine + 5'-deoxyadenosine + oxidized acceptor
   note: natural substrates, generic
   ids: BRENDA BS436495
- [ribosomal protein S12] (aspartate89-C3)-methylthiotransferase (EC 2.8.4.4): L-aspartate89-[ribosomal protein S12] + sulfur-(sulfur carrier) + 2 S-adenosyl-L-methionine + reduced acceptor = 3-(methylsulfanyl)-L-aspartate89-[ribosomal protein S12] + S-adenosyl-L-homocysteine + (sulfur carrier) + L-methionine + 5'-deoxyadenosine + oxidized acceptor
   note: natural substrates, generic
   ids: BRENDA BR50978
- tRNA-2-methylthio-N6-dimethylallyladenosine synthase (EC 2.8.4.3); [ribosomal protein S12] (aspartate89-C3)-methylthiotransferase (EC 2.8.4.4): N6-dimethylallyladenine37 in tRNA + sulfur-(sulfur carrier) + 2 S-adenosyl-L-methionine = 2-methylthio-N6-dimethylallyladenine37 in tRNA + S-adenosyl-L-homocysteine + (sulfur carrier) + L-methionine + 5'-deoxyadenosine
   note: natural substrates, generic, nucleotide
   ids: BRENDA BS424921
- [ribosomal protein S12] (aspartate89-C3)-methylthiotransferase (EC 2.8.4.4): Asp89-[ribosomal protein S12] + sulfur-(sulfur carrier) + 2 S-adenosyl-L-methionine = 3-methylthioaspartate89-[ribosomal protein S12] + S-adenosyl-L-homocysteine + (sulfur carrier) + L-methionine + 5'-deoxyadenosine
   note: natural substrates
   ids: BRENDA BS424665
- tRNA-2-methylthio-N6-dimethylallyladenosine synthase (EC 2.8.4.3): N6-dimethylallyladenine37 in tRNA + sulfur-(sulfur carrier) + S-adenosyl-L-methionine + reduced electron acceptor = 2-sulfanyl-N6-dimethylallyladenine37 in tRNA + (sulfur carrier) + L-methionine + 5'-deoxyadenosine + electron acceptor
   note: natural substrates, generic, nucleotide
   ids: BRENDA BR50976
- tRNA (N6-L-threonylcarbamoyladenosine37-C2)-methylthiotransferase (EC 2.8.4.5): N6-L-threonylcarbamoyladenine37 in tRNA + sulfur-(sulfur carrier) + S-adenosyl-L-methionine + reduced electron acceptor = 2-sulfanyl-N6-L-threonylcarbamoyladenine37 in tRNA + (sulfur carrier) + L-methionine + 5'-deoxyadenosine + electron acceptor
   note: natural substrates, generic, nucleotide
   ids: BRENDA BR50982
- [ribosomal protein S12] (aspartate89-C3)-methylthiotransferase (EC 2.8.4.4): L-aspartate89-[ribosomal protein S12]-methanethiol + S-adenosyl-L-methionine + reduced acceptor = 3-(methylsulfanyl)-L-aspartate89-[ribosomal protein S12] + L-methionine + 5'-deoxyadenosine + oxidized acceptor
   note: natural substrates, generic
   ids: BRENDA BR50980